Target: STX7
Organism: Homo sapiens
Identifier: O15400
Protein name: Syntaxin-7

Regulation collected from pathway and interaction resources:
FOXP3 (Forkhead box protein P3) regulates transcription of STX7 [HTRIdb; PMID 20554955]
Binding partners, no direction known: LSMEM2 [HINT, HuRI, IntAct; PMID 33961781, 32296183]; NAPA [BioGRID, HINT, HPRD, SPIKE; PMID 9417091, 30833792, 33961781, 35271311, 16189514]; NSF [HINT, SPIKE; PMID 20562859, 35271311]; SNAP29 [HINT, HPRD, KEGG; PMID 33961781, 35271311, 9852078, 11423532]; STX4 [HINT, HuRI, IntAct; PMID 33961781, 21516116, 25416956, 32296183]; STX6 [HPRD, SPIKE; PMID 11278762, 16189514]; STX8 [HINT, HPRD; PMID 33961781, 35271311, 12175335]; TMPRSS2 [HuRI, IntAct; PMID 32296183]; VAMP7 [HINT, HPRD; PMID 19557002, 33961781, 11278762, 12175335]; VAMP8 [HINT, HPRD, IntAct; PMID 19557002, 33422265, 33961781, 35271311, 11278762]; VPS18 [HINT, HPRD, SPIKE; PMID 11382755, 14623309, 16189514]; VTI1B [BioGRID, HINT, HPRD; PMID 12114520, 33961781, 35271311, 12175335]

Intercellular roles and location: extracellular, intracellular, transmembrane, transmembrane predicted